NANOG (Nanog homeobox)
Homo sapiens, OmniPath curated transcription factor targets

Targets, with the resources that list them (204):
- SCIMP: ENCODE-distal
- MTF2: CollecTRI, DoRothEA, NTNU.Curated, TRRUST; PMID 22378194
- C5orf46: ENCODE-distal
- POSTN: ENCODE-distal
- NME1: ENCODE-distal
- PLEK: ENCODE-distal
- CEACAM21: ENCODE-distal
- SEMA7A: ENCODE-distal
- TMT1B: ENCODE-distal
- DHX8: ENCODE-proximal
- MYBPH: ENCODE-distal
- PPFIA4: ENCODE-distal
- NUDT1 (nudix hydrolase 1): ENCODE-distal
- HOXC6: ENCODE-distal
- MYO3B: ENCODE-distal
- PPP1R14B (protein phosphatase 1 regulatory inhibitor subunit 14B): ENCODE-distal
- CGA: CollecTRI, DoRothEA, SIGNOR, TRRUST; PMID 15983365
- LXN (latexin): CollecTRI, DoRothEA, TRRUST; PMID 23364479
- SNX20: ENCODE-distal
- ETFB: ENCODE-distal
- CDH15: ENCODE-distal
- COMP: ENCODE-distal
- TCF7L1: ENCODE-proximal
- CDC25A: CollecTRI, DoRothEA, DoRothEA-A, ExTRI, HTRI, HTRIdb, NTNU.Curated, TRRUST; PMID 17761754, 19139263
- TMEM255B: ENCODE-distal
- EBI3: ENCODE-distal
- PMF1: ENCODE-proximal
- EBF3: DoRothEA, ENCODE-distal, ReMap
- GATA6 (GATA binding protein 6): CollecTRI, DoRothEA, ExTRI, NTNU.Curated, SIGNOR, TRRUST; PMID 15983365, 17615266, 22795133
- HSPB3: ENCODE-distal
- CHRNA1: ENCODE-distal
- TAGLN: ENCODE-distal
- GRIA1: ENCODE-distal
- CXCR3: ENCODE-distal
- JCHAIN: ENCODE-distal
- ST8SIA2 (ST8 alpha-N-acetyl-neuraminide alpha-2,8-sialyltransferase 2): ENCODE-distal
- CD82: ENCODE-distal
- KCNJ6: ENCODE-distal
- FMOD: ENCODE-distal
- MYL2: ENCODE-distal
- CACNA1E: ENCODE-distal
- PRRX1: ENCODE-distal
- NNMT: ENCODE-distal
- NLE1: ENCODE-proximal
- CRTAM (cytotoxic and regulatory T cell molecule): ENCODE-distal
- IL23R: ENCODE-distal
- ID1: ENCODE-proximal
- GPR65: ENCODE-distal
- RPS4X (ribosomal protein S4 X-linked): ENCODE-distal
- SEMA6A (semaphorin 6A): CollecTRI, DoRothEA, TRRUST; PMID 17671748
- TWIST2: ENCODE-distal
- AUTS2: DoRothEA, ENCODE-distal, ReMap
- GDF3: CollecTRI, DoRothEA, ExTRI, NTNU.Curated, TRRUST; PMID 22963770
- NTMT2: ENCODE-proximal
- SFRP2: ENCODE-proximal
- SAMSN1: ENCODE-distal
- LAMA2: ENCODE-distal
- CDH11: ENCODE-distal
- GRAMD2B: ENCODE-distal
- ZMYND8: DoRothEA, ENCODE-distal, ReMap
- TMEM119: ENCODE-distal
- CCDC50: ENCODE-distal
- NEB: ENCODE-distal
- DMBT1: ENCODE-distal
- WIPF1: ENCODE-distal
- LITAF: ENCODE-distal
- LZTS1: ENCODE-distal
- GATA2 (GATA binding protein 2): CollecTRI, DoRothEA, SIGNOR, TRRUST; PMID 15983365
- STAP1: ENCODE-distal
- KCNK2: ENCODE-distal
- TNS1: ENCODE-distal
- L1TD1: CollecTRI, DoRothEA, TFactS, TRRUST; PMID 21559406, 22162396
- DOK7: ENCODE-distal
- REST: ENCODE-proximal
- P2RY8 (P2Y receptor family member 8): ENCODE-distal
- ATP13A4: ENCODE-distal
- HOXC5: ENCODE-distal
- CLTC: ENCODE-distal
- ANK1: ENCODE-distal
- PTGIR: ENCODE-distal
- IL2RG (interleukin 2 receptor subunit gamma): ENCODE-distal
- BIN1: ENCODE-distal
- ANKRD30BL: ENCODE-proximal
- MYL4 (myosin light chain 4): ENCODE-distal
- ACAN: ENCODE-distal
- RASAL3: ENCODE-distal
- DDR2: ENCODE-distal
- NCAM1: ENCODE-distal
- GPR183: ENCODE-distal
- LYPD6B: ENCODE-distal
- CACNG1: ENCODE-distal
- GAS7: ENCODE-distal
- SGPP2: ENCODE-distal
- PARVG: ENCODE-distal
- PRUNE2: ENCODE-distal
- NCKAP1L: ENCODE-distal
- HLA-DPB1: ENCODE-distal
- IL7: ENCODE-distal
- SOX1: CollecTRI, DoRothEA, NTNU.Curated, TRRUST; PMID 22378194
- CITED2: DoRothEA, ENCODE-distal, ReMap
- SHD: ENCODE-distal
- OTX2: DoRothEA, ENCODE-proximal, ReMap
- DKK1: CollecTRI, DoRothEA, ExTRI, NTNU.Curated, TRRUST; PMID 19148141
- CRYAB: ENCODE-distal
- FMNL1: ENCODE-distal
- TFEC: ENCODE-distal
- GNPDA2: ENCODE-distal
- TAMALIN: ENCODE-distal
- AOPEP: ENCODE-distal
- BIN2: ENCODE-distal
- MYL1 (myosin light chain 1): ENCODE-distal
- RND3: ENCODE-distal
- DNMT1: CollecTRI, SIGNOR; PMID 22795133
- HLA-DPA1: ENCODE-distal
- ARHGEF7: ENCODE-distal
- PIK3R5: ENCODE-distal
- KLF2: CollecTRI, DoRothEA, NTNU.Curated, TRRUST; PMID 22378194
- NANOG: CollecTRI, ExTRI, NTNU.Curated, SIGNOR; PMID 16840789, 21915945
- FNDC5: ENCODE-distal
- GATA4: CollecTRI, DoRothEA, GEREDB, ReMap, SIGNOR, TRRUST; PMID 15983365, 16391521, 22795133
- GPR18: ENCODE-distal
- RUFY3: ENCODE-distal
- ZBP1: ENCODE-distal
- EVL: ENCODE-distal
- FGF4: CollecTRI, DoRothEA, ExTRI, NTNU.Curated, TRRUST; PMID 22378194
- MMP19: ENCODE-distal
- SASH3: ENCODE-distal
- TESPA1: ENCODE-distal
- KISS1: ENCODE-distal
- NXF3: ENCODE-distal
- ADAMTS5: ENCODE-distal
- SHOX: ENCODE-distal
- SERPINE2: ENCODE-distal
- CARD8: ENCODE-distal
- TGFBI: ENCODE-distal
- PTPN22: ENCODE-distal
- IL21R (interleukin 21 receptor): ENCODE-distal
- PACSIN1: ENCODE-distal
- PPM1K: ENCODE-distal
- SIRPB1: ENCODE-distal
- LAMB1: CollecTRI, DoRothEA, ReMap, SIGNOR, TRRUST; PMID 15983365
- MYOG: ENCODE-distal
- LSR: ENCODE-distal
- PADI2 (peptidyl arginine deiminase 2): ENCODE-distal
- CKM: ENCODE-distal
- KATNAL1: ENCODE-distal
- MEF2C: ENCODE-distal
- CHI3L1: ENCODE-distal
- PFN2: ENCODE-distal
- KDR (kinase insert domain receptor): CollecTRI, DoRothEA, ExTRI, NTNU.Curated, TFactS, TRRUST; PMID 21119109
- ASCL1: ENCODE-distal
- UNC45B: ENCODE-proximal
- CYTIP: ENCODE-distal
- EPS8: ENCODE-distal
- ARHGAP9: ENCODE-distal
- DMPK: ENCODE-distal
- SRL: ENCODE-distal
- ARHGAP27: ENCODE-distal
- LNPK (lunapark, ER junction formation factor): ENCODE-distal
- ALOX5AP (arachidonate 5-lipoxygenase activating protein): ENCODE-distal
- ARHGAP24: ENCODE-distal
- CEACAM1: ENCODE-distal
- CDK15: ENCODE-distal
- LAMP1: ENCODE-distal
- STAC3: ENCODE-distal
- LRPPRC (leucine rich pentatricopeptide repeat containing): ENCODE-distal
- VIT: ENCODE-distal
- GRB14: ENCODE-distal
- PLEKHA6 (pleckstrin homology domain containing A6): ENCODE-distal
- GFRA1: ENCODE-distal
- POU5F1: CollecTRI, DoRothEA, ENCODE-proximal, ExTRI, KEGG, NTNU.Curated, TRRUST; PMID 16790525, 22378194
- LCK: ENCODE-distal
- ITGA11: ENCODE-distal
- DENND1C: ENCODE-distal
- NOD2 (nucleotide binding oligomerization domain containing 2): ENCODE-distal
- ADORA1: ENCODE-distal
- ACTC1: ENCODE-distal
- ICOS: ENCODE-distal
- PTPRB: ENCODE-distal
- MAB21L1: ENCODE-distal
- AFP: CollecTRI, DoRothEA, SIGNOR, TRRUST; PMID 15983365
- ADIRF: ENCODE-distal
- ITGA7: ENCODE-distal
- IP6K3: ENCODE-distal
- YES1: CollecTRI, DoRothEA, NTNU.Curated, TRRUST; PMID 22378194
- IPCEF1: ENCODE-distal
- CD79A: ENCODE-distal
- ISLR: ENCODE-distal
- ITGB4: ENCODE-distal
- PTPRE: ENCODE-distal
- NODAL (nodal growth differentiation factor): CollecTRI, DoRothEA, TRRUST; PMID 23474366
- B3GALT2: ENCODE-distal
- TYROBP: ENCODE-distal
- HSPB2: ENCODE-distal
- RTN2: ENCODE-distal
- HTRA1: ENCODE-distal
- CDX2: CollecTRI, DoRothEA, ENCODE-proximal, HOCOMOCO, ReMap, SIGNOR, TRRUST; PMID 15983365
- CCND1: CollecTRI, DoRothEA, ENCODE-distal, HOCOMOCO, NTNU.Curated, TRRUST; PMID 22378194, 22381696
- FANCA: ENCODE-distal
- TBX15: ENCODE-distal
- ARMH3 (armadillo like helical domain containing 3): ENCODE-distal
- CCDC190: ENCODE-distal
- CDK6: CollecTRI, DoRothEA, DoRothEA-A, ExTRI, HTRI, HTRIdb, NTNU.Curated, ReMap, TRRUST; PMID 17761754, 19139263, 22378194
- RDH5: ENCODE-distal
